Vorinostat (part 10 of 10)
Homo sapiens, Comparative Toxicogenomics Database, MeSH D000077337

- [Vorinostat co-treated with Methotrexate] results in increased cell death, in B-Lymphocytes, Cell Line, Tumor (PMID 20072153)
- [Vorinostat co-treated with Methotrexate] results in increased cell death, in T-Lymphocytes, Cell Line, Tumor (PMID 20072153)
- [Vorinostat co-treated with tozasertib] results in increased cell death, in Myeloid Cells, Tumor Cells, Cultured (PMID 18829489)
- Vorinostat promotes the reaction [Aspirin results in increased cell death], in Ovary, Cell Line, Tumor (PMID 18575740)
- Vorinostat promotes the reaction [Salicylic Acid results in increased cell death], in Ovary, Cell Line, Tumor (PMID 18575740)
- [Vorinostat results in increased abundance of Methotrexate metabolite] which results in increased cell death, in Lymphocytes, Cell Line, Tumor (PMID 20072153)
- [Vorinostat results in increased abundance of Reactive Oxygen Species] which results in increased cell death, in T-Lymphocytes, Cell Line, Tumor (PMID 11535817)
- Vorinostat results in increased cell death, in Lung, Cell Line, Tumor (PMID 16928817, 20679231, 24518598)
- Vorinostat results in increased cell death, in B-Lymphocytes, Tumor Cells, Cultured (PMID 21652541)
- Vorinostat results in increased cell death, in Endometrium, Stromal Cells, Cell Line, Tumor (PMID 18850582)
- Vorinostat results in increased cell death, in HeLa Cells (PMID 17881280)
- Vorinostat results in increased cell death, in T-Lymphocytes, Cell Line, Tumor (PMID 11535817)
- Vorinostat results in increased cell death, in Prostate, Cell Line, Tumor (PMID 20679231)
- Vorinostat results in increased cell death, in Thorax, Cell Line, Tumor (PMID 24518598)
- Vorinostat results in increased cell death, in Blood, Cell Line, Tumor (PMID 27099147)
- Vorinostat results in increased cell death, in K562 Cells (PMID 27099147)
- [Vorinostat results in increased cleavage of BID protein] which results in increased cell death, in T-Lymphocytes, Cell Line, Tumor (PMID 11535817)
- [caffeic acid results in decreased activity of ALOX15 protein] inhibits the reaction [Vorinostat results in increased cell differentiation], in Caco-2 Cells (PMID 15574791)
- Vorinostat results in increased cell differentiation, in Caco-2 Cells (PMID 15574791)
- EP300 protein affects the reaction [Quercetin promotes the reaction [Vorinostat results in decreased cell growth]], in Lung, Cell Line, Tumor (PMID 30958996)
- Quercetin promotes the reaction [Vorinostat results in decreased cell growth], in Lung, Cell Line, Tumor (PMID 30958996)
- Vorinostat results in decreased cell growth, in Lung, Cell Line, Tumor (PMID 30958996)
- Bortezomib promotes the reaction [Vorinostat results in decreased cell population proliferation], in T-Lymphocytes, Cell Line, Tumor (PMID 19220424)
- [Fluorouracil co-treated with Irinotecan co-treated with Vorinostat] results in decreased cell population proliferation, in Hepatocytes, Cell Line, Tumor (PMID 15754201)
- [(+)-JQ1 compound co-treated with Vorinostat] results in decreased cell population proliferation, in Lung, Tumor Cells, Cultured (PMID 26390243)
- (+)-JQ1 compound promotes the reaction [Vorinostat results in decreased cell population proliferation], in Pancreas, Cell Line, Tumor (PMID 26390243)
- MYC protein affects the reaction [Vorinostat results in decreased cell population proliferation], in Blood, Tumor Cells, Cultured (PMID 24930440)
- Resveratrol promotes the reaction [Vorinostat results in decreased cell population proliferation], in U937 Cells (PMID 22923501)
- Resveratrol promotes the reaction [Vorinostat results in decreased cell population proliferation], in Blood, Cell Line, Tumor (PMID 22923501)
- Vincristine promotes the reaction [Vorinostat results in decreased cell population proliferation], in Blood, Cell Line, Tumor (PMID 24930440)
- Vincristine promotes the reaction [Vorinostat results in decreased cell population proliferation], in Blood, Tumor Cells, Cultured (PMID 24930440)
- [Vorinostat co-treated with Resveratrol] results in decreased cell population proliferation, in Blood, Tumor Cells, Cultured (PMID 22923501)
- [Vorinostat co-treated with TNFSF10 protein] results in decreased cell population proliferation, in Mammary Glands, Human, Cell Line, Tumor (PMID 19509267)
- Vorinostat promotes the reaction [Bortezomib results in decreased cell population proliferation], in T-Lymphocytes, Cell Line, Tumor (PMID 19220424)
- Vorinostat promotes the reaction [(+)-JQ1 compound results in decreased cell population proliferation], in Blood, Cell Line, Tumor (PMID 24403256)
- Vorinostat promotes the reaction [pyrimidin-2-one beta-ribofuranoside results in decreased cell population proliferation], in Breast, Tumor Cells, Cultured (PMID 19459041)
- Vorinostat promotes the reaction [Vincristine results in decreased cell population proliferation], in Blood, Cell Line, Tumor (PMID 24930440)
- Vorinostat results in decreased cell population proliferation, in Breast, Tumor Cells, Cultured (PMID 19459041)
- Vorinostat results in decreased cell population proliferation, in T-Lymphocytes, Cell Line, Tumor (PMID 19220424)
- Vorinostat results in decreased cell population proliferation, in Epithelial Cells, Cell Line, Tumor (PMID 18025281)
- Vorinostat results in decreased cell population proliferation, in Mammary Glands, Human, Cell Line, Tumor (PMID 18342836, 19509267)
- Vorinostat results in decreased cell population proliferation, in Lung, Fibroblasts, Cell Line (PMID 20060208)
- Vorinostat results in decreased cell population proliferation, in Neuroglia, Cell Line, Tumor (PMID 20060208)
- Vorinostat results in decreased cell population proliferation, in Osteocytes, Cell Line, Tumor (PMID 20646843)
- Vorinostat results in decreased cell population proliferation, in Mesenchymal Stem Cells, Cell Line, Tumor (PMID 20646843)
- Vorinostat results in decreased cell population proliferation, in Colon, Cell Line, Tumor (PMID 20846458)
- Vorinostat results in decreased cell population proliferation, in Fibroblasts, Cell Line, Tumor (PMID 20957741)
- Vorinostat results in decreased cell population proliferation, in Myocytes, Smooth Muscle, Cell Line, Tumor (PMID 20957741)
- Vorinostat results in decreased cell population proliferation, in Adipocytes, Cell Line, Tumor (PMID 20957741)
- Vorinostat results in decreased cell population proliferation, in Leukocytes, Cell Line, Tumor (PMID 21067264)
- Vorinostat results in decreased cell population proliferation, in Endometrium, Stromal Cells, Cells, Cultured (PMID 18850582)
- Vorinostat results in decreased cell population proliferation, in Lung, Cell Line, Tumor (PMID 19084294, 23686769, 27163855)
- Vorinostat results in decreased cell population proliferation, in Myeloid Cells, Cell Line, Tumor (PMID 19084294)
- Vorinostat results in decreased cell population proliferation, in Ovary, Cell Line, Tumor (PMID 19084294)
- Vorinostat results in decreased cell population proliferation, in HCT116 Cells (PMID 19084294, 25824412)
- Vorinostat results in decreased cell population proliferation, in Joint Capsule, Fibroblasts, Cell Line (PMID 20421217)
- Vorinostat results in decreased cell population proliferation, in Kidney, Tumor Cells, Cultured (PMID 18769122)
- Vorinostat results in decreased cell population proliferation, in Epithelium, Cell Line, Tumor (PMID 19351772)
- Vorinostat results in decreased cell population proliferation, in Hep G2 Cells (PMID 21548582, 25824412)
- Vorinostat results in decreased cell population proliferation, in HeLa Cells (PMID 21548582)
- Vorinostat results in decreased cell population proliferation, in Neurons, Cell Line, Tumor (PMID 21548582, 25824412)
- Vorinostat results in decreased cell population proliferation, in U937 Cells (PMID 22923501)
- Vorinostat results in decreased cell population proliferation, in Blood, Cell Line, Tumor (PMID 22923501, 24930440)
- Vorinostat results in decreased cell population proliferation, in MCF-7 Cells (PMID 25824412, 27163855)
- Vorinostat results in decreased cell population proliferation, in Prostate, Cell Line, Tumor (PMID 25824412)
- Vorinostat results in decreased cell population proliferation, in Breast, Cell Line, Tumor (PMID 25824412, 27163855)
- Vorinostat results in decreased cell population proliferation, in Pancreas, Cell Line, Tumor (PMID 26390243)
- Vorinostat results in decreased cell population proliferation, in Jurkat Cells (PMID 24930440)
- Vorinostat results in decreased cell population proliferation, in Blood, Tumor Cells, Cultured (PMID 24930440)
- Vorinostat results in decreased cell population proliferation, in Bone Marrow, Leukocytes, Mononuclear, Cells, Cultured (PMID 28963909)
- [Vorinostat results in increased expression of CASP8 protein] which results in decreased cell population proliferation, in Epithelial Cells, Cell Line, Tumor (PMID 18025281)
- [Vorinostat results in increased expression of CASP9 protein] which results in decreased cell population proliferation, in Epithelial Cells, Cell Line, Tumor (PMID 18025281)
- [Vorinostat results in increased expression of FAS protein] which results in decreased cell population proliferation, in Epithelial Cells, Cell Line, Tumor (PMID 18025281)
- [Vorinostat results in increased susceptibility to Gemcitabine] which results in decreased cell population proliferation, in Pancreas, Cell Line, Tumor (PMID 17200334)
- N-(oxo-5,6-dihydrophenanthridin-2-yl)-N,N-dimethylacetamide hydrochloride promotes the reaction [Vorinostat results in decreased cellular metabolic process], in Thyroid Gland, Cell Line, Tumor (PMID 25705225)
- [Vorinostat co-treated with N-(oxo-5,6-dihydrophenanthridin-2-yl)-N,N-dimethylacetamide hydrochloride] results in decreased cellular metabolic process, in Breast, Cell Line, Tumor (PMID 25812606)
- Vorinostat promotes the reaction [N-(oxo-5,6-dihydrophenanthridin-2-yl)-N,N-dimethylacetamide hydrochloride results in decreased cellular metabolic process], in Thyroid Gland, Cell Line, Tumor (PMID 25705225)
- Vorinostat results in decreased cellular metabolic process, in Thyroid Gland, Cell Line, Tumor (PMID 25705225)
- Vorinostat results in decreased cellular metabolic process, in T-Lymphocytes, Cells, Cultured (PMID 22262760)
- Vorinostat results in decreased cellular metabolic process, in Leukocytes, Mononuclear (PMID 22262760)
- Vorinostat results in decreased cellular metabolic process, in Brain, Cell Line, Tumor (PMID 38172189)
- Vorinostat results in decreased cellular metabolic process, in Brain, Cell Line, Tumor, Spheroids, Cellular (PMID 38172189)
- Vorinostat results in increased cellular senescence, in Leukocytes, Cell Line, Tumor (PMID 21067264)
- [Vorinostat co-treated with N-(oxo-5,6-dihydrophenanthridin-2-yl)-N,N-dimethylacetamide hydrochloride] results in increased cysteine-type endopeptidase activity, in Breast, Cell Line, Tumor (PMID 25812606)
- Acetylcysteine inhibits the reaction [Vorinostat results in increased DNA catabolic process], in Myeloid Cells, Cell Line, Tumor (PMID 21695163)
- Vorinostat results in increased DNA catabolic process, in Foreskin, Fibroblasts, Cells, Cultured (PMID 20679231)
- Vorinostat results in increased DNA catabolic process, in Prostate, Cell Line, Tumor (PMID 20679231)
- Vorinostat results in increased DNA catabolic process, in Lung, Cell Line, Tumor (PMID 20679231)
- Vorinostat results in increased DNA catabolic process, in Pancreas, Cell Line, Tumor (PMID 20531243)
- Vorinostat results in increased DNA catabolic process, in Myeloid Cells, Cell Line, Tumor (PMID 21695163)
- Vorinostat results in increased histone acetylation, in Lung, Cell Line, Tumor (PMID 23686769)
- Vorinostat results in decreased histone deacetylase activity, in Spleen, Cell Line (PMID 33770205)
- Vorinostat results in decreased histone deacetylase activity, in Epidermis, Keratinocytes, Cell Line, Transformed (PMID 39580082)
- EP300 protein affects the reaction [[Quercetin co-treated with Vorinostat] results in increased histone H3 acetylation], in Lung, Cell Line, Tumor (PMID 30958996)
- [Quercetin co-treated with Vorinostat] results in increased histone H3 acetylation, in Lung, Cell Line, Tumor (PMID 30958996)
- Vemurafenib promotes the reaction [Vorinostat results in increased histone H3 acetylation], in Thyroid Gland, Cell Line, Tumor (PMID 26751190)
- Vorinostat results in increased histone H3 acetylation, in Colon, Cell Line, Tumor (PMID 21634430)
- Vorinostat results in increased histone H3 acetylation, in MCF-7 Cells (PMID 25543211, 27163855)
- Vorinostat results in increased histone H3 acetylation, in Thyroid Gland, Cell Line, Tumor (PMID 26751190)
- Vorinostat results in increased histone H3 acetylation, in Myeloid Progenitor Cells, Cell Line, Tumor (PMID 27189198)
- Vorinostat results in increased histone H3-K18 acetylation, in HCT116 Cells (PMID 25699604)
- [Vorinostat co-treated with N-(oxo-5,6-dihydrophenanthridin-2-yl)-N,N-dimethylacetamide hydrochloride] results in decreased histone H3-K27 trimethylation, in Breast, Cell Line, Tumor (PMID 25812606)
- [[Vorinostat co-treated with N-(oxo-5,6-dihydrophenanthridin-2-yl)-N,N-dimethylacetamide hydrochloride] results in decreased histone H3-K27 trimethylation] which affects the expression of TXNIP mRNA, in Breast, Cell Line, Tumor (PMID 25812606)
- [Vorinostat co-treated with N-(oxo-5,6-dihydrophenanthridin-2-yl)-N,N-dimethylacetamide hydrochloride] results in decreased histone H3-K4 trimethylation, in Breast, Cell Line, Tumor (PMID 25812606)
- [[Vorinostat co-treated with N-(oxo-5,6-dihydrophenanthridin-2-yl)-N,N-dimethylacetamide hydrochloride] results in decreased histone H3-K4 trimethylation] which affects the expression of TXNIP mRNA, in Breast, Cell Line, Tumor (PMID 25812606)
- Vorinostat results in increased histone H3-K9 acetylation, in Bone and Bones, Cell Line, Tumor (PMID 21972037)
- EP300 protein affects the reaction [[Quercetin co-treated with Vorinostat] results in increased histone H4 acetylation], in Lung, Cell Line, Tumor (PMID 30958996)
- [Quercetin co-treated with Vorinostat] results in increased histone H4 acetylation, in Lung, Cell Line, Tumor (PMID 30958996)
- Vorinostat results in decreased histone H4 deacetylation, in HeLa Cells (PMID 30021835)
- Vorinostat results in increased histone H4-K5 acetylation, in HCT116 Cells (PMID 25699604)
- Vorinostat inhibits the reaction [CXCL12 protein results in increased leukocyte chemotaxis], in Lymphocytes, Tumor Cells, Cultured (PMID 20145270)
- N-(oxo-5,6-dihydrophenanthridin-2-yl)-N,N-dimethylacetamide hydrochloride promotes the reaction [Vorinostat results in increased negative regulation of cell population proliferation], in Liver, Cell Line, Tumor (PMID 26223923)
- N-(oxo-5,6-dihydrophenanthridin-2-yl)-N,N-dimethylacetamide hydrochloride promotes the reaction [Vorinostat results in increased negative regulation of cell population proliferation], in HL-60 Cells (PMID 24692719)
- N-(oxo-5,6-dihydrophenanthridin-2-yl)-N,N-dimethylacetamide hydrochloride promotes the reaction [Vorinostat results in increased negative regulation of cell population proliferation], in K562 Cells (PMID 24692719)
- N-(oxo-5,6-dihydrophenanthridin-2-yl)-N,N-dimethylacetamide hydrochloride promotes the reaction [Vorinostat results in increased negative regulation of cell population proliferation], in Precursor Cells, T-Lymphoid, Cell Line, Tumor (PMID 24692719)
- Vorinostat promotes the reaction [N-(oxo-5,6-dihydrophenanthridin-2-yl)-N,N-dimethylacetamide hydrochloride results in increased negative regulation of cell population proliferation], in Liver, Cell Line, Tumor (PMID 26223923)
- Vorinostat results in increased negative regulation of cell population proliferation, in Liver, Cell Line, Tumor (PMID 26223923)
- Vorinostat results in increased negative regulation of cell population proliferation, in HL-60 Cells (PMID 24692719)
- Vorinostat results in increased negative regulation of cell population proliferation, in U937 Cells (PMID 24692719)
- Vorinostat results in increased negative regulation of cell population proliferation, in K562 Cells (PMID 24692719)
- Vorinostat results in increased negative regulation of cell population proliferation, in Precursor Cells, T-Lymphoid, Cell Line, Tumor (PMID 24692719)
- Vorinostat results in increased negative regulation of histone deacetylase activity, in HCT116 Cells (PMID 25699604)
- N-(oxo-5,6-dihydrophenanthridin-2-yl)-N,N-dimethylacetamide hydrochloride promotes the reaction [Vorinostat results in increased negative regulation of mitochondrial membrane potential], in HL-60 Cells (PMID 24692719)
- N-(oxo-5,6-dihydrophenanthridin-2-yl)-N,N-dimethylacetamide hydrochloride promotes the reaction [Vorinostat results in increased negative regulation of mitochondrial membrane potential], in K562 Cells (PMID 24692719)
- N-(oxo-5,6-dihydrophenanthridin-2-yl)-N,N-dimethylacetamide hydrochloride promotes the reaction [Vorinostat results in increased negative regulation of mitochondrial membrane potential], in Precursor Cells, T-Lymphoid, Cell Line, Tumor (PMID 24692719)
- Vorinostat results in increased negative regulation of mitochondrial membrane potential, in HL-60 Cells (PMID 24692719)
- Vorinostat results in increased negative regulation of mitochondrial membrane potential, in U937 Cells (PMID 24692719)
- Vorinostat results in increased negative regulation of mitochondrial membrane potential, in K562 Cells (PMID 24692719)
- Vorinostat results in increased negative regulation of mitochondrial membrane potential, in Precursor Cells, T-Lymphoid, Cell Line, Tumor (PMID 24692719)
- N-(oxo-5,6-dihydrophenanthridin-2-yl)-N,N-dimethylacetamide hydrochloride promotes the reaction [Vorinostat results in increased negative regulation of mitotic cell cycle], in HL-60 Cells (PMID 24692719)
- N-(oxo-5,6-dihydrophenanthridin-2-yl)-N,N-dimethylacetamide hydrochloride promotes the reaction [Vorinostat results in increased negative regulation of mitotic cell cycle], in K562 Cells (PMID 24692719)
- N-(oxo-5,6-dihydrophenanthridin-2-yl)-N,N-dimethylacetamide hydrochloride promotes the reaction [Vorinostat results in increased negative regulation of mitotic cell cycle], in Precursor Cells, T-Lymphoid, Cell Line, Tumor (PMID 24692719)
- Vorinostat inhibits the reaction [Resveratrol results in increased negative regulation of mitotic cell cycle], in U937 Cells (PMID 22923501)
- Vorinostat results in increased negative regulation of mitotic cell cycle, in HCT116 Cells (PMID 25824412)
- Vorinostat results in increased negative regulation of mitotic cell cycle, in MCF-7 Cells (PMID 27163855)
- Vorinostat results in increased negative regulation of mitotic cell cycle, in HL-60 Cells (PMID 24692719)
- Vorinostat results in increased negative regulation of mitotic cell cycle, in U937 Cells (PMID 24692719)
- Vorinostat results in increased negative regulation of mitotic cell cycle, in K562 Cells (PMID 24692719)
- Vorinostat results in increased negative regulation of mitotic cell cycle, in Precursor Cells, T-Lymphoid, Cell Line, Tumor (PMID 24692719)
- Vorinostat results in decreased neural crest cell migration, in Neural Stem Cells, Cell Line (PMID 26238599)
- Vorinostat promotes the reaction [IFNG protein results in increased peptide antigen assembly with MHC class II protein complex], in HeLa Cells (PMID 30021835)
- [N-(oxo-5,6-dihydrophenanthridin-2-yl)-N,N-dimethylacetamide hydrochloride co-treated with Vorinostat] results in increased positive regulation of apoptotic process, in Hep G2 Cells (PMID 26223923)
- N-(oxo-5,6-dihydrophenanthridin-2-yl)-N,N-dimethylacetamide hydrochloride promotes the reaction [Vorinostat results in increased positive regulation of apoptotic process], in HL-60 Cells (PMID 24692719)
- N-(oxo-5,6-dihydrophenanthridin-2-yl)-N,N-dimethylacetamide hydrochloride promotes the reaction [Vorinostat results in increased positive regulation of apoptotic process], in K562 Cells (PMID 24692719)
- N-(oxo-5,6-dihydrophenanthridin-2-yl)-N,N-dimethylacetamide hydrochloride promotes the reaction [Vorinostat results in increased positive regulation of apoptotic process], in Precursor Cells, T-Lymphoid, Cell Line, Tumor (PMID 24692719)
- Vorinostat results in increased positive regulation of apoptotic process, in Myeloid Progenitor Cells, Cell Line, Tumor (PMID 27189198)
- Vorinostat results in increased positive regulation of apoptotic process, in Killer Cells, Natural (PMID 29301935)
- Vorinostat results in increased positive regulation of apoptotic process, in HL-60 Cells (PMID 24692719)
- Vorinostat results in increased positive regulation of apoptotic process, in U937 Cells (PMID 24692719)
- Vorinostat results in increased positive regulation of apoptotic process, in K562 Cells (PMID 24692719)
- Vorinostat results in increased positive regulation of apoptotic process, in Precursor Cells, T-Lymphoid, Cell Line, Tumor (PMID 24692719)
- [Curcumin analog co-treated with Vorinostat] inhibits the reaction [Oxygen deficiency results in increased positive regulation of blood vessel endothelial cell migration], in Human Umbilical Vein Endothelial Cells (PMID 20554536)
- Vorinostat results in decreased positive regulation of cell population proliferation, in Myeloid Progenitor Cells, Cell Line, Tumor (PMID 27189198)
- Vorinostat results in decreased positive regulation of G2/M transition of mitotic cell cycle, in Mammary Glands, Human, Cell Line, Tumor (PMID 25699604)
- Vorinostat results in increased positive regulation of histone H4 acetylation, in Myeloid Progenitor Cells, Cell Line, Tumor (PMID 27189198)
- [Vorinostat co-treated with Arsenic Trioxide] results in decreased positive regulation of protein kinase B signaling, in Myeloid Progenitor Cells, Cell Line, Tumor (PMID 27189198)
- Vorinostat results in decreased positive regulation of protein kinase B signaling, in Myeloid Progenitor Cells, Cell Line, Tumor (PMID 27189198)
- manganese(III)-tetrakis(4-benzoic acid)porphyrin inhibits the reaction [[Vorinostat co-treated with Resveratrol] results in increased reactive oxygen species metabolic process], in U937 Cells (PMID 22923501)
- [Vorinostat co-treated with Resveratrol] results in increased reactive oxygen species metabolic process, in U937 Cells (PMID 22923501)
- Vorinostat inhibits the reaction [[IL1A protein affects reactive oxygen species metabolic process] which results in increased abundance of Reactive Oxygen Species], in Chondrocytes, Cell Line, Mitochondria (PMID 34250664)
- Vorinostat results in increased reactive oxygen species metabolic process, in U937 Cells (PMID 22923501)
- Vorinostat results in decreased regulation of microtubule cytoskeleton organization, in MCF-7 Cells (PMID 25543211)
- 3-(4-methylphenylsulfonyl)-2-propenenitrile promotes the reaction [Vorinostat results in decreased regulation of mitochondrial membrane potential], in U937 Cells (PMID 15964800)
- Aspirin promotes the reaction [Vorinostat results in decreased regulation of mitochondrial membrane potential], in Ovary, Cell Line, Tumor (PMID 18575740)
- [Fluorouracil co-treated with Irinotecan co-treated with Vorinostat] results in decreased regulation of mitochondrial membrane potential, in Hepatocytes, Cell Line, Tumor (PMID 15754201)
- [navitoclax co-treated with Vorinostat] results in decreased regulation of mitochondrial membrane potential, in B-Lymphocytes, Cell Line, Tumor (PMID 21652541)
- Resveratrol promotes the reaction [Vorinostat affects regulation of mitochondrial membrane potential], in U937 Cells (PMID 22923501)
- Vorinostat affects regulation of mitochondrial membrane potential, in U937 Cells (PMID 22923501)
- [Vorinostat co-treated with Bortezomib] results in decreased regulation of mitochondrial membrane potential, in Hepatocytes, Cell Line, Tumor (PMID 17351739)
- [Vorinostat co-treated with Zoledronic Acid] results in decreased regulation of mitochondrial membrane potential, in Pancreas, Cell Line, Tumor (PMID 18025282)
- Vorinostat promotes the reaction [3-(4-methylphenylsulfonyl)-2-propenenitrile results in decreased regulation of mitochondrial membrane potential], in U937 Cells (PMID 15964800)
- Vorinostat results in decreased regulation of mitochondrial membrane potential, in Ovary, Cell Line, Tumor (PMID 18575740)
- Vorinostat results in decreased regulation of mitochondrial membrane potential, in U937 Cells (PMID 10597302, 15964800)
- Vorinostat results in decreased regulation of mitochondrial membrane potential, in Hepatocytes, Cell Line, Tumor (PMID 17351739)
- Vorinostat results in decreased regulation of mitochondrial membrane potential, in B-Lymphocytes, Cell Line, Tumor (PMID 21652541)
- (+)-JQ1 compound promotes the reaction [Vorinostat results in increased release from viral latency], in Jurkat Cells (PMID 22952229)
- [Vorinostat co-treated with Disulfiram] results in increased release from viral latency, in Blood (PMID 25822022)
- Vorinostat promotes the reaction [bryostatin 1 results in increased release from viral latency], in Blood (PMID 25822022)
- Vorinostat promotes the reaction [(+)-JQ1 compound results in increased release from viral latency], in Jurkat Cells (PMID 22952229)
- Vorinostat results in increased release from viral latency, in Jurkat Cells (PMID 22952229)
- Resveratrol promotes the reaction [Vorinostat results in increased release of cytochrome c from mitochondria], in U937 Cells (PMID 22923501)
- Vorinostat results in increased release of cytochrome c from mitochondria, in U937 Cells (PMID 22923501)
- [N-(oxo-5,6-dihydrophenanthridin-2-yl)-N,N-dimethylacetamide hydrochloride results in increased response to antineoplastic agent] which results in increased susceptibility to Vorinostat, in Hep G2 Cells (PMID 26223923)
- Vorinostat results in increased response to antineoplastic agent, in Hep G2 Cells (PMID 26223923)
- [Vorinostat results in increased response to antineoplastic agent] which results in increased susceptibility to N-(oxo-5,6-dihydrophenanthridin-2-yl)-N,N-dimethylacetamide hydrochloride, in Hep G2 Cells (PMID 26223923)
- 3-(4-methylphenylsulfonyl)-2-propenenitrile promotes the reaction [Vorinostat results in increased response to oxidative stress], in U937 Cells (PMID 15964800)
- Acetylcysteine inhibits the reaction [3-(4-methylphenylsulfonyl)-2-propenenitrile promotes the reaction [Vorinostat results in increased response to oxidative stress]], in U937 Cells (PMID 15964800)
- Acetylcysteine inhibits the reaction [[[Vorinostat co-treated with Bortezomib] results in increased abundance of Reactive Oxygen Species] which results in increased response to oxidative stress], in B-Lymphocytes, Cell Line, Tumor (PMID 18005386)
- [[Bortezomib co-treated with Vorinostat] results in increased abundance of Reactive Oxygen Species] which results in increased response to oxidative stress, in B-Lymphocytes, Cell Line, Tumor (PMID 18005386)
- Chloroquine promotes the reaction [Vorinostat results in increased response to oxidative stress], in Myeloid Cells, Cell Line, Tumor (PMID 17495516)
- [Vorinostat co-treated with Bortezomib] results in increased response to oxidative stress, in Lung, Cell Line, Tumor (PMID 15514602)
- Vorinostat results in increased response to oxidative stress, in Myeloid Cells, Cell Line, Tumor (PMID 17495516)
- Vorinostat results in increased response to oxidative stress, in Jurkat Cells (PMID 20543569)
- Vorinostat results in increased response to oxidative stress, in U937 Cells (PMID 15964800)
- Vorinostat results in decreased wound healing, spreading of cells, in MCF-7 Cells (PMID 27163855)
